Teichoic acid biosynthesis in Streptomyces albus J1074
Subsystem of Salb-GEM, a genome-scale metabolic model of Streptomyces albus J1074. It holds 2 reactions and 1 gene.
The model file names no subsystems; reactions are grouped by the subsystem or pathway that their identifiers have in BiGG, VMH, KEGG or MetaCyc, so a group may be only a fragment of its pathway.

- all-trans-Hexaprenyl diphosphate + Isopentenyl diphosphate → all-trans-Heptaprenyl diphosphate + Diphosphate in the cytoplasm. trans-hexaprenyltranstransferase (EC 2.5.1.-), encoded by XNR_3654. Included by getModelFromHomology
- CTP + Glycerol 3-phosphate + H+ ⇌ Diphosphate + CDPglycerol in the cytoplasm. glycerol-3-phosphate cytidylyltransferase (EC 2.7.7.39), no gene assigned. Included from gap-filling with RAVEN